Methisazone (USAN)
KEGG drug D02496
Also called: Metisazone (INN); Marboran

Properties:
- Formula: C10H10N4OS
- Exact mass: 234.0575
- Mol weight: 234.28

Efficacy:
- Antiviral

Classification:
- Anatomical Therapeutic Chemical (ATC) classification > J ANTIINFECTIVES FOR SYSTEMIC USE > J05 ANTIVIRALS FOR SYSTEMIC USE > J05A DIRECT ACTING ANTIVIRALS > J05AA Thiosemicarbazones > J05AA01 Metisazone

Comment:
- Thiosemicarbazones
- ATC code: J05AA01

Cross-references:
- CAS: 1910-68-5
- PubChem: 17396670
- LigandBox: D02496
- NIKKAJI: J9.535D
